Reaction: acetyl-CoA (MNXM1104266) + Monoterpenol (MNXM19458) = CoA (MNXM727276) + Monoterpenol acetate ester (MNXM729091)
Not balanced or not checked.
Compounds:
- acetyl-CoA (MNXM1104266; chebi:57288), C23H34N7O17P3S, charge -4, SMILES CC(=O)SCCNC(=O)CCNC(=O)[C@H](O)C(C)(C)COP(=O)([O-])OP(=O)([O-])OC[C@H]1O[C@@H](N2C=NC3=C2N=CN=C3N)[C@H](O)[C@@H]1OP(=O)([O-])[O-]
- Monoterpenol (MNXM19458; keggC:C00863), H4O*, charge 0, SMILES [H]O[*]([H])([H])[H]
- CoA (MNXM727276; chebi:57287), C21H32N7O16P3S, charge -4, SMILES CC(C)(COP(=O)([O-])OP(=O)([O-])OC[C@H]1O[C@@H](N2C=NC3=C2N=CN=C3N)[C@H](O)[C@@H]1OP(=O)([O-])[O-])[C@@H](O)C(=O)NCCC(=O)NCCS
- Monoterpenol acetate ester (MNXM729091; seedM:cpd12374), C2H3O2*, charge 0, SMILES [*]OC(C)=O

The same reaction in each source database:
- ModelSEED: Acetyl-CoA + Monoterpenol = CoA + Monoterpenol acetate ester

Names: Acetyl-CoA:monoterpenol O-acetyltransferase; R03017; monoterpenol O-acetyltransferase
EC numbers: 2.3.1.69 (monoterpenol O-acetyltransferase)
Source identifiers: ModelSEED rxn06296
MetaNetX MNXR147970
